# Isoflurophate Drug Metabolism (PW132356)

Organism: Homo sapiens
Category: Metabolic

## Description
Isoflurophate is a drug that is not metabolized by the human body as determined by current research and biotransformer analysis. Isoflurophate passes through the liver and is then excreted from the body mainly through the kidney.

## Proteins
Solute carrier organic anion transporter family member 1B1 (SLCO1B1, Q9Y6L6)

## Compounds and other labels in the diagram
Isoflurophate; Liver

## References
PMID 29126136